all-trans-decaprenyl diphosphate biosynthesis

Source: MetaCyc pathway diagram

Identifier: PWY-5806

Processes:
1. 7 IPP + (2E,6E)-farnesyl diphosphate => all-trans-decaprenyl diphosphate + 7 diphosphate
   catalysed by: COQ1 (TPT, Decaprenyl-diphosphate synthase subunit 2)
